MNXR148173: 1,2-diacyl-3-beta-D-galactosyl-sn-glycerol acylhydrolase

Reaction: 3-beta-D-galactosyl-sn-glycerol + 2 Carboxylate = 1,2-Diacyl-3-beta-D-galactosyl-sn-glycerol + 2 H2O
Not balanced or not checked.
Compounds:
- 3-beta-D-galactosyl-sn-glycerol (MNXM1105770; chebi:15754), C9H18O8, charge 0, SMILES OC[C@@H](O)CO[C@@H]1O[C@H](CO)[C@H](O)[C@H](O)[C@H]1O
- Carboxylate (MNXM739615; keggC:C00060), CO2*, charge -1, SMILES [*]C(=O)[O-]
- 1,2-Diacyl-3-beta-D-galactosyl-sn-glycerol (MNXM741360; keggC:C03692), C11H16O10*2, charge 0, SMILES [*]C(=O)OC[C@H](CO[C@@H]1O[C@H](CO)[C@H](O)[C@H](O)[C@H]1O)OC([*])=O
- H2O (WATER; mnx:WATER), H2O, charge 0, SMILES [H]O[H]
EC numbers: 3.1.1.26 (galactolipase)

The same reaction in each source database:
- KEGG R03467 (1,2-diacyl-3-beta-D-galactosyl-sn-glycerol acylhydrolase): 1,2-Diacyl-3-beta-D-galactosyl-sn-glycerol + 2 H2O <=> 3-beta-D-Galactosyl-sn-glycerol + 2 Carboxylate
